5 reactions in ModelSEED biochemistry, ordered through shared intermediates.

1. (3Z)-phycocyanobilin:ferredoxin oxidoreductase (rxn17230): (3Z)-Phycocyanobilin + Oxidized-ferredoxins <=> 4 H+ + Biliverdin + Reduced-ferredoxins. EC 1.3.7.5
2. unnamed reaction (rxn42901): 3 O2 + Heme + 9 H+ + 6 Reduced-ferredoxins <=> 3 H2O + CO + Biliverdin + Fe+2 + 6 Oxidized-ferredoxins. EC 1.14.15.20
3. unnamed reaction (rxn46161): (3Z)-Phycocyanobilin + 4 Oxidized-ferredoxins <=> 4 H+ + Biliverdin + 4 Reduced-ferredoxins. EC 1.3.7.5
4. unnamed reaction (rxn46230): (3Z)-Phycocyanobilin <=> (2R,3E)-phycocyanobilin. dG'0 0.0 +/- 0.0 kcal/mol (eQuilibrator)
5. unnamed reaction (rxn46619): alpha-Phycoerythrocyanins <=> (2R,3E)-phycocyanobilin. EC 4.4.1.31

These steps belong to the MetaCyc pathway phycoviolobilin biosynthesis.
Classes: Cofactor, Prosthetic Group, Electron Carrier, and Vitamin Biosynthesis
Contains: heme degradation II; phycocyanobilin biosynthesis